# Lat (linker for activation of T cells)

Organism: Mus musculus
Source: PhosphoSitePlus regulatory sites

Modified sites with a known effect (4):
- Y136 phosphorylation: EDDYPNGyLVVLPDS | domain LAT | function: activity, induced; intracellular localization; phosphorylation | process: cell differentiation, altered; apoptosis, altered; apoptosis, induced; cell adhesion, altered; signaling pathway regulation; cell growth, altered | protein binding: Fyn (induced) | note: Localization of recruited  PLCG2 to the membrane/cytoskeleton; ERK phosphorylation;  Fyn may be involved in LAT phosphorylation.; upregulation of TGF-beta/SMAD signaling in Hypertrophic Patchymeningitis, increased Th2 cell proliferation, regulates infiltration of blood cells | PMID 12065839; 12065840; 15470052; 17081783; 17579183; 20130215; 30911567
- Y175 phosphorylation: SVESCEDyVNVPESE | domain LAT | function: intracellular localization; phosphorylation | process: cell adhesion, altered | protein binding: Fyn (induced) | note: Localization of recruited  PLCG2 to the membrane/cytoskeleton;  Fyn may be involved in LAT phosphorylation.; regulates exocytosis and cytokine secretion | PMID 15470052; 17579183
- Y195 phosphorylation: SLDGSREyVNVSPEQ | domain LAT | function: molecular association, regulation; intracellular localization; phosphorylation | process: cell adhesion, altered | protein binding: USP9X (induced); Fyn (induced) | note: Localization of recruited  PLCG2 to the membrane/cytoskeleton; proximity with TCR-associated ZAP70;  Fyn may be involved in LAT phosphorylation. | PMID 15470052; 15699109; 17579183; 26936881
- Y235 phosphorylation: DGEEAPDyENLQELN | domain LAT | function: phosphorylation | note: regulates exocytosis and cytokine secretion | PMID 15470052

Protein type: Adaptor/scaffold; Membrane protein, integral
UniProt: O54957
